THNSL2 (Homo sapiens): relations recorded in Comparative Toxicogenomics Database

THNSL2 is affected by 17beta-estradiol [PMID 20106945]; Arsenic [PMID 25304211, 32525701]; N(alpha)-methyl-L-tryptophan [PMID 31054353]; aflatoxin B1 [PMID 20106945, 27153756]; aristolochic acid A [PMID 33212167]; benzo[a]pyrene [PMID 20106945, 27901495, 32234424]; benzo[e]pyrene [PMID 30157460]; bisphenol A [PMID 25912373]; carbamazepine [PMID 25979313]; cinnamaldehyde [PMID 19524605]; cyclosporin A [PMID 20106945]; gold molecular entity [PMID 34973136]; methapyrilene [PMID 30157460]; nickel sulfate [PMID 22714537]; valproic acid [PMID 17292431, 25979313].